Ortholog: protein cornichon
KEGG ortholog K20368
Symbol: CNIH, ERV14

Functional classification
  KEGG Orthology (KO) > Brite Hierarchies > Protein families: genetic information processing > Membrane trafficking
  KEGG Orthology (KO) > Brite Hierarchies > Protein families: signaling and cellular processes > Transporters
  Membrane trafficking > Endoplasmic reticulum (ER) - Golgi transport > Forward pathways > ER-Golgi intermediate compartment (ERGIC) proteins
  Transporters > Other transporters > Accessory factors involved in transport

Genes in model organisms
  Homo sapiens (human): CNIH1, CNIH3, CNIH2, CNIH4
  Mus musculus (house mouse): Cnih1, Cnih2, Cnih3, Cnih4
  Drosophila melanogaster (fruit fly): cnir, cni
  Caenorhabditis elegans (nematode): cni-1
  Saccharomyces cerevisiae (budding yeast): ERV15, ERV14
  Arabidopsis thaliana (thale cress): AT1G12340, AT1G12390, AT1G62880, AT3G12180, AT4G12090
  Rattus norvegicus (rat): Cnih4, Cnih1, Cnih2, Cnih3
  Danio rerio (zebrafish): cnih1, cnih2, cnih4, cnih3
  Schizosaccharomyces pombe (fission yeast): cor1, erv14
  Oryza sativa japonica (Japanese rice): CNIH1, 4352293

Cross-references
  TC: 8.A.61

References
  Castro CP et al. Cornichon regulates transport and secretion of TGFalpha-related proteins in metazoan cells. J Cell Sci 120:2454-66 (2007) doi:10.1242/jcs.004200
  Sauvageau E et al. CNIH4 interacts with newly synthesized GPCR and controls their export from the endoplasmic reticulum. Traffic 15:383-400 (2014) doi:10.1111/tra.12148
